GSK369796
Type: synthetic organic

Targets:
1.  (plasmodium falciparum; Total inhibition of exflagellation following 24hour exposure of mature gametocytes to 10µM GSK369796; PMID 22363211)
2.  (pIC50 7.9; plasmodium falciparum hb3; [3H]-hypoxanthine incorporation; PMID 19222165)
3.  (pIC50 8.4; plasmodium falciparum 7g8; [3H]-hypoxanthine incorporation; PMID 22363211)
4.  (pIC50 8.3; plasmodium falciparum nf54; [3H]-hypoxanthine incorporation; PMID 22363211)
5.  (pIC50 7.8; plasmodium falciparum v1/s; [3H]-hypoxanthine incorporation; PMID 22363211)
6.  (pIC50 8.2; plasmodium falciparum d6; [3H]-hypoxanthine incorporation; PMID 22363211)
7.  (pIC50 8.0; plasmodium falciparum w2; [3H]-hypoxanthine incorporation; PMID 22363211)
8.  (pIC50 7.9; plasmodium falciparum k1; [3H]-hypoxanthine incorporation; PMID 22363211)
9.  (pIC50 8.2; plasmodium falciparum tm90c2a; [3H]-hypoxanthine incorporation; PMID 22363211)
10.  (pIC50 7.9; plasmodium falciparum 3d7; [3H]-hypoxanthine incorporation; PMID 19222165)
11.  (pIC50 7.9; plasmodium falciparum k1; [3H]-hypoxanthine incorporation; PMID 19222165)